mannitol operon repressor
KEGG ortholog K02562
Symbol: mtlR

Functional classification
KEGG Orthology (KO) > Brite Hierarchies > Protein families: genetic information processing > Transcription factors
Transcription factors > Prokaryotic type > Other transcription factors > Others

Genes in model organisms
Escherichia coli K-12 MG1655: mtlR

Cross-references
COG: COG3722

References
Figge RM et al. The mannitol repressor (MtlR) of Escherichia coli. J Bacteriol 176:840-7 (1994) PMID:8300537
